MNXR197295: L-valine,NADPH:oxygen oxidoreductase (N-hydroxylating, decarboxylating)

Reaction: (E)-2-methylpropanal oxime + CO2 + 2 NADP(+) + 3 H2O = L-valine + 2 H(+) + 2 O2 + 2 NADPH
Mass and charge balanced.
Compounds:
- (E)-2-methylpropanal oxime (MNXM1368666; chebi:61143), C4H9NO, charge 0, SMILES CC(C)/C=N/O
- CO2 (MNXM13; chebi:16526), CO2, charge 0, SMILES O=C=O
- NADP(+) (MNXM5; chebi:58349), C21H25N7O17P3, charge -3, SMILES NC(=O)C1=CC=C[N+]([C@@H]2O[C@H](COP(=O)([O-])OP(=O)([O-])OC[C@H]3O[C@@H](N4C=NC5=C4N=CN=C5N)[C@H](OP(=O)([O-])[O-])[C@@H]3O)[C@@H](O)[C@H]2O)=C1
- H2O (WATER; mnx:WATER), H2O, charge 0, SMILES [H]O[H]
- L-valine (MNXM199; chebi:57762), C5H11NO2, charge 0, SMILES CC(C)[C@H]([NH3+])C(=O)[O-]
- H(+) (MNXM1; mnx:PROTON), H, charge 1, SMILES [H+]
- O2 (MNXM735438; chebi:15379), O2, charge 0, SMILES O=O
- NADPH (MNXM738702; chebi:57783), C21H26N7O17P3, charge -4, SMILES NC(=O)C1=CN([C@@H]2O[C@H](COP(=O)([O-])OP(=O)([O-])OC[C@H]3O[C@@H](N4C=NC5=C4N=CN=C5N)[C@H](OP(=O)([O-])[O-])[C@@H]3O)[C@@H](O)[C@H]2O)C=CC1
EC numbers: 1.14.13.118 (Transferred entry: 1.14.14.38)

The same reaction in each source database:
- ModelSEED rxn14165 (L-valine,NADPH:oxygen oxidoreductase (N-hydroxylating, decarboxylating); CYP79D1; CYP79D2; L-valine,NADPH:oxygen oxidoreductase (N-hydroxylating); L-valine,NADPH:oxygen oxidoreductase (N-hydroxylating,decarboxylating); R08663; valine N-monooxygenase): 2 NADPH + 2 O2 + 2 H+ + L-Valine = 3 H2O + 2 NADP + CO2 + Isobutyraldehyde oxime
- ModelSEED rxn17075 (valine N-monooxygenase; 1.14.13.118-RXN.v; CYP79D1; CYP79D2; L-valine,NADPH:oxygen oxidoreductase (N-hydroxylating); L-valine,NADPH:oxygen oxidoreductase (N-hydroxylating, decarboxylating); L-valine,NADPH:oxygen oxidoreductase (N-hydroxylating,decarboxylating)): 2 NADPH + 2 O2 + 2 H+ + L-Valine = 3 H2O + 2 NADP + CO2 + Isobutyraldehyde oxime
